MNXR157157: Exchange reaction for Torasemide-M1 in hepatic vein

Reaction: hydroxy torasemide [side 1] = hydroxy torasemide [side 2]
Mass and charge balanced. Transport between compartments.
Compounds:
- hydroxy torasemide (MNXM1102062; chebi:155897), C16H20N4O4S, charge 0, SMILES CC(C)NC(=O)NS(=O)(=O)C1=C(NC2=CC(CO)=CC=C2)C=CN=C1

The same reaction in each source database:
- BiGG EX_tmdm1_e (Exchange reaction for Torasemide-M1 in hepatic vein): Torasemide-M1 [model boundary] = Torasemide-M1 [extracellular]
- BiGG TMDM1itr: Torasemide-M1 [cytosol] = Torasemide-M1 [endoplasmic reticulum]
